Organism: Homo sapiens

Receptors in cell-cell communication lists:
- ESR1 (Estrogen receptor): listed by MEBOCOST; metabolite nuclear receptor; PMID 27312859

Ligand: 2-Hydroxyestradiol